Regulog: SAM - Deinococcus-Thermus
Species: Deinococcus-Thermus
Database: RegPrecise 3
Biological process: Methionine biosynthesis
Effector: S-adenosylmethionine
Regulator family: RF00162
Regulator type: RNA regulatory element
Genomes: Deinococcus radiodurans R1 (6 genes); Thermus thermophilus HB27 (2 genes); Deinococcus geothermalis DSM 11300 (4 genes); Thermus aquaticus Y51MC23 (2 genes); Deinococcus deserti VCD115 (7 genes)

Regulated gene orthologs, most conserved first:
- metY (O-acetylhomoserine sulfhydrylase (EC 2.5.1.49) / O-succinylhomoserine sulfhydrylase (EC 2.5.1.48)): 5 of 5 genomes (DR0873, TTC0408, Dgeo_0518, TaqDRAFT_5358, Deide_16040)
- metX (Homoserine O-acetyltransferase (EC 2.3.1.31)): 5 of 5 genomes (DR0872, TTC0407, Dgeo_0517, TaqDRAFT_5359, Deide_16030)
- metN (Methionine ABC transporter ATP-binding protein): 2 of 5 genomes (DR1356, Deide_22360)
- metI (Methionine ABC transporter permease protein): 2 of 5 genomes (DR1357, Deide_22350)
- metQ (Methionine ABC transporter substrate-binding protein): 2 of 5 genomes (DR1358, Deide_22340)
- metH (5-methyltetrahydrofolate--homocysteine methyltransferase (EC 2.1.1.13)): 2 of 5 genomes (Dgeo_1336, Deide_11120)
- metF (5,10-methylenetetrahydrofolate reductase-related protein): 2 of 5 genomes (Dgeo_1337, Deide_11110)
- metQ2 (Methionine ABC transporter substrate-binding protein): 1 of 5 genomes (DR1359)
